Vault: innate immunity interactions
Curated in InnateDB. Organism: Homo sapiens.

Vault physically interacts with EIF2AK2 (physical interaction; Vault rna). electrophoretic mobility shift assay, PMID 22986343; surface plasmon resonance, PMID 22986343